Pathway figure: A pathway regulating tumour growth i.e
Paper: Nanoparticle mediated targeting of VEGFR and cancer stem cells for cancer therapy. Rashmi K Ambasta, et al. Vasc Cell. 2011;3:26-26. PMC3226586, F1
Possible Homo sapiens genes, matched automatically to the figure's text: KDR, FLT4, FLT1

Caption: A pathway regulating tumour growth i.e. cancer stem cells trigger tumour growth in response to hypoxic condition and releases the signal VEGF. The VEGF initiates the endothelial cell to proliferate and form blood vessels to vascularize the growing tumour. As soon as the tumour gets oxygenated, the tumour grows further in size.
